Organism: Homo sapiens
Source: TRRUST v2
Content: regulatory links found by sentence-based text mining and checked by hand

Activated targets (3):
- PRL (prolactin): PMID 16879162
- LHX6 (LIM homeobox 6): PMID 23229549
- LEF1 (lymphoid enhancer binding factor 1): PMID 17785445

Repressed targets (1):
- GNRH1 (gonadotropin releasing hormone 1): PMID 19106114

Targets, direction not stated (7):
- WNT2 (Wnt family member 2): PMID 23250740
- FGF16 (fibroblast growth factor 16): PMID 24253043
- WNT5A (Wnt family member 5A): PMID 23250740
- PLOD1 (procollagen-lysine,2-oxoglutarate 5-dioxygenase 1): PMID 21837767
- SLC13A3 (solute carrier family 13 member 3): PMID 21873665
- FSHB (follicle stimulating hormone subunit beta): PMID 18339718
- ABCB1 (ATP binding cassette subfamily B member 1): PMID 23354914

Transcription factor: PITX2 (paired like homeodomain 2)
